Pathway: B6 vitamer degradation
Organism: Saccharomyces cerevisiae (strain ATCC 204508 / S288c) (Baker's yeast)

Class: Cofactor degradation

Sub-pathway: pyridoxal from pyridoxine (dehydrogenase route)
Step 1 of 1: Putative pyridoxal reductase, gene YPR127W, UniProt Q06494, EC 1.1.1.65
  pyridoxine + NADP(+) = pyridoxal + NADPH + H(+) [RHEA:16129]
  Location: Cytoplasm. Nucleus
  Function: Catalyzes the reduction of pyridoxal (PL) with NADPH and oxidation of pyridoxine (PN) with NADP(+).
